One subsystem of iSbBS512_1146, a genome-scale metabolic model of Shigella boydii CDC 3083-94: 214 reactions and 166 genes.

- Apoprotein + CoA → Acyl carrier protein + H+ + Adenosine 3',5'-bisphosphate in the cytosol. Acyl-carrier protein synthase (EC 2.7.8.7), encoded by acpT or acpS.
- Chorismate + L-Glutamine → 4-amino-4-deoxychorismate + L-Glutamate in the cytosol. 4-amino-4-deoxychorismate synthase (EC 2.6.1.85), encoded by pabA and pabB.
- 4-amino-4-deoxychorismate → 4-Aminobenzoate + H+ + Pyruvate in the cytosol. 4-aminobenzoate synthase (EC 4.1.3.38), encoded by pabC.
- 4-Aminobenzoate + 6-hydroxymethyl-dihydropterin pyrophosphate → Dihydropteroate + Diphosphate in the cytosol. Dihydropteroate synthase (EC 2.5.1.15), encoded by folP.
- ATP + Dihydropteroate + L-Glutamate → ADP + 7,8-Dihydrofolate + H+ + Phosphate in the cytosol. Dihydrofolate synthase (EC 6.3.2.12, 6.3.2.17), encoded by folC.
- 7,8-Dihydrofolate + H+ + NADPH ⇌ NADP+ + 5,6,7,8-Tetrahydrofolate in the cytosol. Dihydrofolate reductase (EC 1.5.1.3), encoded by SbBS512_E1793 or folA.
- Glyceraldehyde 3-phosphate + H+ + Pyruvate → CO2 + 1-deoxy-D-xylulose 5-phosphate in the cytosol. 1-deoxy-D-xylulose 5-phosphate synthase (EC 2.2.1.7), encoded by dxs.
- 1-deoxy-D-xylulose 5-phosphate + H+ + NADPH → 2-C-methyl-D-erythritol 4-phosphate + NADP+ in the cytosol. 1-deoxy-D-xylulose reductoisomerase (EC 1.1.1.267), encoded by dxr.
- 2-C-methyl-D-erythritol 4-phosphate + CTP + H+ → 4-(cytidine 5'-diphospho)-2-C-methyl-D-erythritol + Diphosphate in the cytosol. 2-C-methyl-D-erythritol 4-phosphate cytidylyltransferase (EC 2.7.7.60), encoded by ispD.
- 4-(cytidine 5'-diphospho)-2-C-methyl-D-erythritol + ATP → 2-phospho-4-(cytidine 5'-diphospho)-2-C-methyl-D-erythritol + ADP + H+ in the cytosol. 4-(cytidine 5'-diphospho)-2-C-methyl-D-erythritol kinase (EC 2.7.1.148), encoded by ispE.
- 2-phospho-4-(cytidine 5'-diphospho)-2-C-methyl-D-erythritol → 2-C-methyl-D-erythritol 2,4-cyclodiphosphate + CMP in the cytosol. 2-C-methyl-D-erythritol 2,4-cyclodiphosphate synthase (EC 4.6.1.12), encoded by ispF.
- 2-C-methyl-D-erythritol 2,4-cyclodiphosphate + 2 Flavodoxin reduced + H+ → 2 Flavodoxin semi oxidized + 1-hydroxy-2-methyl-2-(E)-butenyl 4-diphosphate + H2O in the cytosol. 2C-methyl-D-erythritol 2,4 cyclodiphosphate dehydratase, encoded by (fldB and ispG) or (fldA and ispG).
- 1-hydroxy-2-methyl-2-(E)-butenyl 4-diphosphate + H+ + NADH → Dimethylallyl diphosphate + H2O + NAD+ in the cytosol. 1-hydroxy-2-methyl-2-(E)-butenyl 4-diphosphate reductase (dmpp) (EC 1.17.1.2), encoded by ispH.
- Dimethylallyl diphosphate + Isopentenyl diphosphate → Geranyl diphosphate + Diphosphate in the cytosol. Dimethylallyltranstransferase (EC 2.5.1.1), encoded by ispA.
- Geranyl diphosphate + Isopentenyl diphosphate → Farnesyl diphosphate + Diphosphate in the cytosol. Geranyltranstransferase (EC 2.5.1.10), encoded by ispA.
- Farnesyl diphosphate + H2O + Protoheme → Heme O + Diphosphate in the cytosol. Heme O synthase (EC 2.5.1.-), encoded by cyoE.
- Farnesyl diphosphate + 5 Isopentenyl diphosphate → All-trans-Octaprenyl diphosphate + 5 Diphosphate in the cytosol. Octaprenyl pyrophosphate synthase (EC 2.5.1.90), encoded by ispB.
- 1,4-Dihydroxy-2-naphthoate + H+ + All-trans-Octaprenyl diphosphate → 2-Demethylmenaquinol 8 + CO2 + Diphosphate in the cytosol. 1,4-dihydroxy-2-naphthoate octaprenyltransferase (EC 2.5.1.74), encoded by menA.
- 2-Demethylmenaquinol 8 + S-Adenosyl-L-methionine → S-Adenosyl-L-homocysteine + H+ + Menaquinol 8 in the cytosol. S-adenosylmethione:2-demthylmenaquinole methyltransferase (menaquinone 8) (EC 2.1.1.163), encoded by ubiE.
- 4-Hydroxybenzoate + All-trans-Octaprenyl diphosphate → 3-Octaprenyl-4-hydroxybenzoate + Diphosphate in the cytosol. Hydroxybenzoate octaprenyltransferase (EC 2.5.1.39), encoded by ubiA.
- 3-Octaprenyl-4-hydroxybenzoate + H+ → 2-Octaprenylphenol + CO2 in the cytosol. Octaprenyl-hydroxybenzoate decarboxylase (EC 4.1.1.98), encoded by ubiD and ubiX.
- 2-Octaprenylphenol + 0.5 O2 → 2-Octaprenyl-6-hydroxyphenol in the cytosol. 2-Octaprenylphenol hydroxylase, encoded by ubiB.
- 2-Octaprenyl-6-hydroxyphenol + S-Adenosyl-L-methionine → 2-Octaprenyl-6-methoxyphenol + S-Adenosyl-L-homocysteine + H+ in the cytosol. 2-octaprenyl-6-hydroxyphenol methylase (EC 2.1.1.222), encoded by ubiG.
- 2-Octaprenyl-6-methoxyphenol + 0.5 O2 → 2-Octaprenyl-6-methoxy-1,4-benzoquinol in the cytosol. 2-octaprenyl-6-methoxyphenol hydroxylase, encoded by ubiH.
- 2-Octaprenyl-6-methoxy-1,4-benzoquinol + S-Adenosyl-L-methionine → 2-Octaprenyl-3-methyl-6-methoxy- 1,4-benzoquinol + S-Adenosyl-L-homocysteine + H+ in the cytosol. 2-Octaprenyl-6-methoxy-benzoquinol methylase (EC 2.1.1.201), encoded by ubiE.
- 2-Octaprenyl-3-methyl-6-methoxy- 1,4-benzoquinol + 0.5 O2 → 2-Octaprenyl-3-methyl-5-hydroxy-6-methoxy-1,4-benzoquinol in the cytosol. 2-Octaprenyl-3-methyl-6-methoxy-1,4-benzoquinol hydroxylase, encoded by ubiF.
- 2-Octaprenyl-3-methyl-5-hydroxy-6-methoxy-1,4-benzoquinol + S-Adenosyl-L-methionine → S-Adenosyl-L-homocysteine + H+ + Ubiquinol-8 in the cytosol. 3-Dimethylubiquinonol 3-methyltransferase (EC 2.1.1.64), encoded by ubiG.
- 2-Octaprenyl-3-methyl-6-methoxy- 1,4-benzoquinol + 2 ATP + 3 H2O + NAD+ → 2-Octaprenyl-3-methyl-5-hydroxy-6-methoxy-1,4-benzoquinol + 2 ADP + 3 H+ + NADH + 2 Phosphate in the cytosol. 2-Octaprenyl-3-methyl-6-methoxy-1,4-benzoquinol hydroxylase (anaerobic), no gene assigned.
- 2-Octaprenyl-6-methoxyphenol + 2 ATP + 3 H2O + NAD+ → 2-Octaprenyl-6-methoxy-1,4-benzoquinol + 2 ADP + 3 H+ + NADH + 2 Phosphate in the cytosol. 2-octaprenyl-6-methoxyphenol hydroxylase (anaerobic), no gene assigned.
- 2-Octaprenylphenol + 2 ATP + 3 H2O + NAD+ → 2-Octaprenyl-6-hydroxyphenol + 2 ADP + 3 H+ + NADH + 2 Phosphate in the cytosol. 2-Octaprenylphenol hydroxylase (anaerobic), no gene assigned.
- Farnesyl diphosphate + 8 Isopentenyl diphosphate → 8 Diphosphate + Undecaprenyl diphosphate in the cytosol. Undecaprenyl diphosphate synthase (EC 2.5.1.31), encoded by uppS.
- Isopentenyl diphosphate ⇌ Dimethylallyl diphosphate in the cytosol. Isopentenyl-diphosphate D-isomerase (EC 5.3.3.2), encoded by idi.
- 1-hydroxy-2-methyl-2-(E)-butenyl 4-diphosphate + H+ + NADH → H2O + Isopentenyl diphosphate + NAD+ in the cytosol. 1-hydroxy-2-methyl-2-(E)-butenyl 4-diphosphate reductase (ipdp) (EC 1.17.1.2), encoded by ispH.
- 2-C-methyl-D-erythritol 2,4-cyclodiphosphate + NADH → 1-hydroxy-2-methyl-2-(E)-butenyl 4-diphosphate + H2O + NAD+ in the cytosol. 2C-methyl-D-erythritol 2,4 cyclodiphosphate dehydratase, encoded by ispG.
- 1-deoxy-D-xylulose 5-phosphate + NAD+ + O-Phospho-4-hydroxy-L-threonine → CO2 + 2 H2O + H+ + NADH + Pyridoxine 5'-phosphate + Phosphate in the cytosol. Pyridoxine 5'-phosphate synthase, encoded by pdxA and pdxJ.
- NAD+ + Pyridoxine 5'-phosphate → H+ + NADH + Pyridoxal 5'-phosphate in the cytosol. Pyridoxine 5'-phosphate oxidase (anaerboic, no gene assigned.
- D-Alanine + Pyridoxal 5'-phosphate → Pyridoxamine 5'-phosphate + Pyruvate in the cytosol. D-alanine transaminase, encoded by glyA or ltaE.
- H2O + Pyridoxamine 5'-phosphate → Phosphate + Pyridoxamine in the cytosol. Hypothetical enyme (EC 3.1.3.74), no gene assigned.
- ATP + Pyridoxamine → ADP + H+ + Pyridoxamine 5'-phosphate in the cytosol. Pyridoxamine kinase (EC 2.7.1.35), encoded by pdxK.
- H2O + O2 + Pyridoxamine 5'-phosphate → Hydrogen peroxide + Ammonium + Pyridoxal 5'-phosphate in the cytosol. Pyridoxamine 5'-phosphate oxidase (EC 1.4.3.5), encoded by pdxH.
- L-Alanine + Pyridoxal 5'-phosphate → Pyridoxamine 5'-phosphate + Pyruvate in the cytosol. Alanine transaminase, encoded by ltaE or glyA.
- H2O + Pyridoxal 5'-phosphate → Phosphate + Pyridoxal in the cytosol. Pyridoxal 5-phosphate phosphatase (EC 3.1.3.74), encoded by cof or SbBS512_E4293 or ybhA.
- ATP + Pyridoxal → ADP + H+ + Pyridoxal 5'-phosphate in the cytosol. Pyridoxal kinase (EC 2.7.1.35), encoded by pdxK.
- O2 + Pyridoxine 5'-phosphate → Hydrogen peroxide + Pyridoxal 5'-phosphate in the cytosol. Pyridoxine 5'-phosphate oxidase (EC 1.4.3.5), encoded by pdxH.
- H2O + Pyridoxine 5'-phosphate → Phosphate + Pyridoxine in the cytosol. Pyridoxine 5-phosphate phosphatase (EC 3.1.3.74), encoded by ybhA.
- ATP + Pyridoxine → ADP + H+ + Pyridoxine 5'-phosphate in the cytosol. Pyridoxine kinase (EC 2.7.1.35), encoded by pdxK.
- ATP + L-Cysteine + L-Glutamate → ADP + Gamma-L-Glutamyl-L-cysteine + H+ + Phosphate in the cytosol. Gamma-glutamylcysteine synthetase (EC 6.3.2.2), encoded by gshA.
- ATP + Gamma-L-Glutamyl-L-cysteine + Glycine → ADP + Reduced glutathione + H+ + Phosphate in the cytosol. Glutathione synthetase (EC 6.3.2.3), encoded by gshB.
- Formaldehyde + Reduced glutathione ⇌ Hydroxymethylglutathione in the cytosol. Formaldehyde glutathione ligase (spontaneous) (EC 4.4.1.22), spontaneous (no gene).
- Hydroxymethylglutathione + NAD+ ⇌ S-Formylglutathione + H+ + NADH in the cytosol. Formaldehyde dehydrogenase (EC 1.1.1.284), encoded by adhC.
- S-Formylglutathione + H2O → Formate + Reduced glutathione + H+ in the cytosol. S-Formylglutathione hydralase (EC 3.1.2.12), encoded by fghA1 or fghA.
- Oxidized glutathione + H+ + NADPH ⇌ 2 Reduced glutathione + NADP+ in the cytosol. Glutathione oxidoreductase (EC 1.8.1.7), encoded by gor.
- ATP + L-Glutamate + TRNA (Glu) → AMP + L-Glutamyl-tRNA(Glu) + Diphosphate in the cytosol. Glutamyl-tRNA synthetase (EC 6.1.1.17, 6.1.1.24), encoded by gltX.
- L-Glutamyl-tRNA(Glu) + H+ + NADPH → L-Glutamate 1-semialdehyde + NADP+ + TRNA (Glu) in the cytosol. Glutamyl-tRNA reductase (EC 1.2.1.70), encoded by hemA.
- L-Glutamate 1-semialdehyde ⇌ 5-Amino-4-oxopentanoate in the cytosol. Glutamate-1-semialdehyde aminotransferase (EC 5.4.3.8), encoded by hemL.
- 2 5-Amino-4-oxopentanoate → 2 H2O + H+ + Porphobilinogen in the cytosol. Porphobilinogen synthase (EC 4.2.1.24), encoded by hemB.
- H2O + 4 Porphobilinogen → Hydroxymethylbilane + 4 Ammonium in the cytosol. Hydroxymethylbilane synthase (EC 2.5.1.61, 4.3.1.8), encoded by hemC.
- Hydroxymethylbilane → H2O + Uroporphyrinogen III in the cytosol. Uroporphyrinogen-III synthase (EC 4.2.1.75), encoded by hemD.
- 2 S-Adenosyl-L-methionine + Uroporphyrinogen III → 2 S-Adenosyl-L-homocysteine + Dihydrosirohydrochlorin + H+ in the cytosol. Uroporphyrinogen methyltransferase (EC 2.1.1.107), encoded by SbBS512_E4262 or cysG.
- Dihydrosirohydrochlorin + NAD+ → H+ + NADH + Sirohydrochlorin in the cytosol. Sirohydrochlorin dehydrogenase (NAD) (EC 1.3.1.76), encoded by cysG.
- Fe2+ + Sirohydrochlorin → 3 H+ + Siroheme in the cytosol. Sirohydrochlorin ferrochelatase (EC 4.99.1.4), encoded by cysG.
- Co2+ + Dihydrosirohydrochlorin → Cobalt-precorrin-2 + 2 H+ in the cytosol. Sirohydrochlorin cobaltochelatase (EC 4.99.1.3), encoded by cysG.
- 4 H+ + Uroporphyrinogen III → 4 CO2 + Coproporphyrinogen III in the cytosol. Uroporphyrinogen decarboxylase (uroporphyrinogen III) (EC 4.1.1.37), encoded by hemE.
- Coproporphyrinogen III + 2 H+ + O2 → 2 CO2 + 2 H2O + Protoporphyrinogen IX in the cytosol. Coproporphyrinogen oxidase (O2 required) (EC 1.3.3.3), encoded by hemF.
- 1.5 O2 + Protoporphyrinogen IX → 3 H2O + Protoporphyrin in the cytosol. Protoporphyrinogen oxidase (aerobic) (EC 1.3.3.4), encoded by hemG.
- Fe2+ + Protoporphyrin → 2 H+ + Protoheme in the cytosol. Ferrochelatase (EC 4.99.1.1), encoded by hemH.
- 3 Fumarate + Protoporphyrinogen IX → Protoporphyrin + 3 Succinate in the cytosol. Protoporphyrinogen oxidase (anaerobic) (EC 1.3.3.4), encoded by hemG.
- 2 S-Adenosyl-L-methionine + Coproporphyrinogen III → 2 CO2 + 2 5'-Deoxyadenosine + 2 L-Methionine + Protoporphyrinogen IX in the cytosol. Oxygen Independent coproporphyrinogen-III oxidase (EC 1.3.98.3, 1.3.99.22), encoded by hemN.
- 5'-Deoxyadenosine + H2O → 5'-deoxyribose + Adenine in the cytosol. 5'-deoxyadenosine nuclosidase, encoded by mtnN.
- L-Glutamate + 2-Oxo-3-hydroxy-4-phosphobutanoate ⇌ 2-Oxoglutarate + O-Phospho-4-hydroxy-L-threonine in the cytosol. O-Phospho-4-hydroxy-L-threonine:2-oxoglutarate aminotransferase (EC 2.6.1.52), encoded by serC.
- 2-Oxoglutarate + H+ + Isochorismate → 2-succinyl-5-enolpyruvyl-6-hydroxy-3-cyclohexene-1-carboxylate + CO2 in the cytosol. 2-succinyl-5-enolpyruvyl-6-hydroxy-3-cyclohexene-1-carboxylate synthase (EC 2.2.1.9), encoded by menD.
- 2-succinyl-5-enolpyruvyl-6-hydroxy-3-cyclohexene-1-carboxylate → 2-Succinyl-6-hydroxy-2,4-cyclohexadiene-1-carboxylate + Pyruvate in the cytosol. 2-succinyl-6-hydroxy-2,4-cyclohexadiene 1-carboxylate synthase (EC 4.2.99.20), encoded by SbBS512_E2642.
- 2-Succinyl-6-hydroxy-2,4-cyclohexadiene-1-carboxylate → H2O + O-Succinylbenzoate in the cytosol. O-succinylbenzoate-CoA synthase (EC 4.2.1.113), encoded by menC.
- ATP + CoA + O-Succinylbenzoate → AMP + Diphosphate + O-Succinylbenzoyl-CoA in the cytosol. O-succinylbenzoate-CoA ligase (EC 6.2.1.26), encoded by menE.
- H+ + O-Succinylbenzoyl-CoA → 1,4-dihydroxy-2-napthoyl-CoA + H2O in the cytosol. 1,4-dihydroxy-2-napthoyl-CoA synthase, encoded by menB.
- 1,4-dihydroxy-2-napthoyl-CoA + H2O → CoA + 1,4-Dihydroxy-2-naphthoate + H+ in the cytosol. 1,4-dihydroxy-2-napthoyl-CoA thioesterase, encoded by ybgC.
- O-Succinylbenzoyl-CoA → CoA + 1,4-Dihydroxy-2-naphthoate in the cytosol. Naphthoate synthase (EC 4.1.3.36), encoded by menB.
- H2O + O-Phospho-4-hydroxy-L-threonine → 4-Hydroxy-L-threonine + Phosphate in the cytosol. 4-Hydroxy-L-threonine synthase (EC 4.2.3.1), encoded by thrC.
- 4-Hydroxy-L-threonine + ATP → ADP + H+ + O-Phospho-4-hydroxy-L-threonine in the cytosol. 4-Hydroxy-L-threonine kinase (EC 2.7.1), encoded by thrB.
- Adenosyl cobinamide + ATP → Adenosyl cobinamide phosphate + ADP + H+ in the cytosol. Adenosyl cobinamide kinase (EC 2.7.1.156), encoded by SbBS512_E0963.
- Adenosyl cobinamide phosphate + GTP + H+ → Adenosine-GDP-cobinamide + Diphosphate in the cytosol. Adenosyl cobinamide phosphate guanyltransferase (EC 2.7.7.62), encoded by SbBS512_E0963.
- Adenosine-GDP-cobinamide + N1-(alpha-D-ribosyl)-5,6-dimethylbenzimidazole → Adenosylcobalamin + GMP + H+ in the cytosol. Adenosylcobalamin 5'-phosphate synthase (EC 2.7.8.26), encoded by cobS.
- N1-(5-Phospho-alpha-D-ribosyl)-5,6-dimethylbenzimidazole + Adenosine-GDP-cobinamide → Adenosylcobalamin-phosphate + GMP + H+ in the cytosol. Adenosylcobalamin phosphate synthase, encoded by cobS.
- 5-amino-1-(5-phospho-D-ribosyl)imidazole + H2O + NAD+ → 4-Amino-2-methyl-5-phosphomethylpyrimidine + 2 Formate + 3 H+ + NADH in the cytosol. 4-amino-2-methyl-5-phosphomethylpyrimidine synthetase, encoded by thiC.
- 4-Amino-2-methyl-5-phosphomethylpyrimidine + ATP → 2-Methyl-4-amino-5-hydroxymethylpyrimidine diphosphate + ADP in the cytosol. Phosphomethylpyrimidine kinase (EC 2.7.4.7), encoded by thiD.
- 2-Methyl-4-amino-5-hydroxymethylpyrimidine diphosphate + H2O → 4-Amino-2-methyl-5-phosphomethylpyrimidine + H+ + Phosphate in the cytosol. 2-Methyl-4-amino-5-hydroxymethylpyrimidine diphosphatase, encoded by cof or SbBS512_E1312.
- 2-Methyl-4-amino-5-hydroxymethylpyrimidine diphosphate + 4-Methyl-5-(2-phosphoethyl)-thiazole + H+ → Diphosphate + Thiamin monophosphate in the cytosol. Thiamine-phosphate diphosphorylase (EC 2.5.1.3), encoded by thiE.
- ATP + Thiamin monophosphate → ADP + Thiamine diphosphate in the cytosol. Thiamine-phosphate kinase (EC 2.7.4.16), encoded by thiL.
- H2O + Thiamine diphosphate → H+ + Phosphate + Thiamin monophosphate in the cytosol. Thiamin pyrophosphatase (EC 3.6.1.-, 3.6.1.15), encoded by SbBS512_E1312.
- ADP + H+ + Thiamine diphosphate → Adenosine thiamine triphosphate + Phosphate in the cytosol. ThDP adenylyl transferase (EC 2.7.7), no gene assigned.
- L-Aspartate + H+ → Beta-Alanine + CO2 in the cytosol. Aspartate 1-decarboxylase (EC 4.1.1.15, 4.1.1.11), encoded by panD.
- Beta-Alanine + ATP + (R)-Pantoate → AMP + H+ + (R)-Pantothenate + Diphosphate in the cytosol. Pantothenate synthase (EC 6.3.2.1), encoded by panC.
- ATP + (R)-Pantothenate → D-4'-Phosphopantothenate + ADP + H+ in the cytosol. Pantothenate kinase (EC 2.7.1.33), encoded by coaA.
- D-4'-Phosphopantothenate + CTP + L-Cysteine → N-((R)-4-Phosphopantothenoyl)-L-cysteine + CMP + H+ + Diphosphate in the cytosol. Phosphopantothenate-cysteine ligase (EC 6.3.2.5), encoded by coaBC.
- N-((R)-4-Phosphopantothenoyl)-L-cysteine + H+ → CO2 + Pantetheine 4'-phosphate in the cytosol. Phosphopantothenoylcysteine decarboxylase (EC 4.1.1.36), encoded by coaBC.
- ATP + H+ + Pantetheine 4'-phosphate → Dephospho-CoA + Diphosphate in the cytosol. Pantetheine-phosphate adenylyltransferase (EC 2.7.7.3), encoded by coaD.
- ATP + Dephospho-CoA → ADP + CoA + H+ in the cytosol. Dephospho-CoA kinase (EC 2.7.1.24), encoded by coaE.
- ATP + Dephospho-CoA → 2'-(5''-triphosphoribosyl)-3'-dephospho-CoA + Adenine in the cytosol. Triphosphoribosyl-dephospho-CoA synthase (EC 2.4.2.52), encoded by citG.
- L-Aspartate + Ubiquinone-8 → H+ + Iminoaspartate + Ubiquinol-8 in the cytosol. L-aspartate oxidase, encoded by nadB.
- Dihydroxyacetone phosphate + Iminoaspartate → 2 H2O + Phosphate + Quinolinate in the cytosol. Quinolinate synthase (EC 2.5.1.72), encoded by nadA.
- 2 H+ + 5-Phospho-alpha-D-ribose 1-diphosphate + Quinolinate → CO2 + Nicotinate D-ribonucleotide + Diphosphate in the cytosol. Nicotinate-nucleotide diphosphorylase (carboxylating) (EC 2.4.2.19), encoded by nadC.
- 5,6-Dimethylbenzimidazole + Nicotinate D-ribonucleotide → N1-(5-Phospho-alpha-D-ribosyl)-5,6-dimethylbenzimidazole + H+ + Nicotinate in the cytosol. Nicotinate-nucleotide dimethylbenzimidazole phosphoribosyltransferase (EC 2.4.2.21), encoded by cobT.
- ATP + H2O + Nicotinate + 5-Phospho-alpha-D-ribose 1-diphosphate → ADP + Nicotinate D-ribonucleotide + Phosphate + Diphosphate in the cytosol. Nicotinic acid mononucleotide pyrophosphorylase (EC 6.3.4.21), encoded by pncB.
- L-Aspartate + Menaquinone 8 → H+ + Iminoaspartate + Menaquinol 8 in the cytosol. L-aspartate oxidase, encoded by nadB.
- L-Aspartate + Fumarate → H+ + Iminoaspartate + Succinate in the cytosol. L-aspartate oxidase (EC 1.5.99), encoded by nadB.
- L-Aspartate + O2 → Hydrogen peroxide + H+ + Iminoaspartate in the cytosol. L-aspartate oxidase (EC 1.4.3.16), encoded by nadB.
- Chorismate → 4-Hydroxybenzoate + Pyruvate in the cytosol. Chorismate pyruvate lyase (EC 4.1.3.40), encoded by ubiC.
- GTP + H2O → Cyclic pyranopterin monophosphate + Diphosphate in the cytosol. Cyclic pyranopterin monophosphate synthase (EC 4.1.99.18), encoded by moaA and moaC.
- Cyclic pyranopterin monophosphate + Copper + 2 MoaD Protein with thiocarboxylate → 5 H+ + 2 MoaD Protein with carboxylate + Molybdopterin in the cytosol. Molybdopterin synthase, encoded by moaD and moaE.
- ATP + H+ + MoaD Protein with carboxylate → MoaD Protein with bound AMP + Diphosphate in the cytosol. Molybdopterin synthase sulfurylase, encoded by moeB.
- IscS with bound sulfur + MoaD Protein with bound AMP + NADH → AMP + IscS sulfur acceptor protein + MoaD Protein with thiocarboxylate + NAD+ in the cytosol. MoaD sulfuration (nadh, assumed), encoded by iscS and moaD.
- L-Cysteine + IscS sulfur acceptor protein → L-Alanine + IscS with bound sulfur in the cytosol. ISC Cysteine desulfuration, encoded by iscS.
- L-Alanine + Pimeloyl-[acyl-carrier protein] → 8-Amino-7-oxononanoate + Acyl carrier protein + CO2 in the cytosol. 8-amino-7-oxononanoate synthase (EC 2.3.1.47), encoded by bioF.
- 8-Amino-7-oxononanoate + S-Adenosyl-L-methionine ⇌ S-Adenosyl-4-methylthio-2-oxobutanoate + 7,8-Diaminononanoate in the cytosol. Adenosylmethionine-8-amino-7-oxononanoate transaminase (EC 2.6.1.62), encoded by bioA.
- ATP + CO2 + 7,8-Diaminononanoate → ADP + Dethiobiotin + 3 H+ + Phosphate in the cytosol. Dethiobiotin synthase (EC 6.3.3.3), encoded by bioD1.
- [2Fe-2S] iron-sulfur cluster + S-Adenosyl-L-methionine + Dethiobiotin → [2Fe-1S] desulfurated iron-sulfur cluster + Biotin + 5'-Deoxyadenosine + H+ + L-Methionine in the cytosol. Biotin synthase, encoded by bioB.
- [2Fe-1S] desulfurated iron-sulfur cluster + IscS with bound sulfur + IscU scaffold protein → 4 H+ + IscS sulfur acceptor protein + IscU with bound [2Fe-2S] cluster in the cytosol. ISC [2Fe-2S] regeneration, encoded by iscS and iscU.
- FADH2 + 2 Fe2+ + 2 IscS with bound sulfur + IscU with bound [2Fe-2S] cluster → FAD + 6 H+ + 2 IscS sulfur acceptor protein + IscU with two bound [2Fe-2S] clusters in the cytosol. ISC [2Fe-2S] Synthesis II, encoded by cyaY and iscS and iscU.
- FADH2 + 2 H+ + IscU with two bound [2Fe-2S] clusters → FAD + IscU with bound [4Fe-4S] cluster in the cytosol. ISC [4Fe-4S] Reduction, encoded by iscU.
- 4 H+ + IscU with bound [4Fe-4S] cluster → [4Fe-4S] iron-sulfur cluster + IscU scaffold protein in the cytosol. ISC [4Fe-4S] Transfer, encoded by iscA and iscU.
- 2 [4Fe-4S] iron-sulfur cluster + Hydrogen peroxide + 2 H+ → 2 [3Fe-4S] damaged iron-sulfur cluster + 2 Iron (Fe3+) + 2 H2O in the cytosol. Iron-sulfur cluster damage (peroxide, spontaneous), spontaneous (no gene).
- [3Fe-4S] damaged iron-sulfur cluster + Fe2+ → [4Fe-4S] iron-sulfur cluster in the cytosol. Iron-sulfur cluster repair, encoded by SbBS512_E4750.
- 2 [4Fe-4S] iron-sulfur cluster + 2 H+ + 2 Nitric oxide → 2 [3Fe-4S] damaged iron-sulfur cluster + 2 Iron (Fe3+) + H2O + Nitrous oxide in the cytosol. Iron-sulfur cluster damage (nitrous oxide, spontaneous), spontaneous (no gene).
- FADH2 + 2 Iron (Fe3+) → FAD + 2 Fe2+ + 2 H+ in the cytosol. Fe(III) reduction, encoded by fre.
- FADH2 + 2 Fe2+ + 2 IscS with bound sulfur + IscU scaffold protein → FAD + 6 H+ + 2 IscS sulfur acceptor protein + IscU with bound [2Fe-2S] cluster in the cytosol. ISC [2Fe-2S] Synthesis, encoded by cyaY and iscS and iscU.
- 4 H+ + IscU with bound [2Fe-2S] cluster → [2Fe-2S] iron-sulfur cluster + IscU scaffold protein in the cytosol. ISC [2Fe-2S] Transfer, encoded by iscA and iscU.
- [4Fe-4S] iron-sulfur cluster + 2 S-Adenosyl-L-methionine + H+ + NAD+ + Octanoate (protein bound) → [2Fe-2S] iron-sulfur cluster + 2 5'-Deoxyadenosine + 2 Fe2+ + Lipoate (protein bound) + 2 L-Methionine + NADH in the cytosol. Lipoate synthase, encoded by lipA.
- ATP + H+ + Molybdopterin → Adenylated molybdopterin + Diphosphate in the cytosol. Molybdopterin adenylyltransferase (EC 2.7.7.75), encoded by mog.
- Molybdenum cofactor + Adenylated molybdopterin → AMP + Bis-molybdenum cofactor + Copper in the cytosol. Bis-molybdenum cofactor synthase, encoded by moeA.
- Bis-molybdenum cofactor + GTP + H+ → Bis-molybdopterin mono-guanine dinucleotide + Diphosphate in the cytosol. Bis-molybdopterin guanine dinucleotide synthase (single GDP), encoded by mobA or (mobA and mobB).
- Bis-molybdopterin mono-guanine dinucleotide + GTP + H+ → Bis-molybdopterin guanine dinucleotide + Diphosphate in the cytosol. Bis-molybdopterin guanine dinucleotide synthase, encoded by mobA or (mobA and mobB).
- Adenylated molybdopterin + Tungsten binding cofactor → AMP + Tungsten bispterin cofactor + Copper in the cytosol. Tungsten bispterin cofactor synthase, encoded by moeA.
- Tungsten bispterin cofactor + GTP + H+ → Tungsten bispterin cofactor mono-guanine dinucleotide + Diphosphate in the cytosol. Tungsten bispterin guanine dinucleotide synthase (single GDP), encoded by mobA or (mobA and mobB).
- Tungsten bispterin cofactor mono-guanine dinucleotide + GTP + H+ → Tungsten bispterin cofactor guanine dinucleotide + Diphosphate in the cytosol. Tungsten bispterin guanine dinucleotide synthase, encoded by mobA or (mobA and mobB).
- 2 H+ + Molybdate + Adenylated molybdopterin → AMP + Copper + H2O + Molybdenum cofactor in the cytosol. Molybdenum cofactor synthase, encoded by moeA.
- GTP + H+ + Molybdenum cofactor → Molybdopterin guanine dinucleotide + Diphosphate in the cytosol. Molybdopterin guanine dinucleotide synthase, encoded by mobA or (mobA and mobB).
- 2 H+ + Adenylated molybdopterin + Tungstate → AMP + Copper + H2O + Tungsten binding cofactor in the cytosol. Tungsten pterin cofactor synthase, encoded by moeA.
- D-Ribulose 5-phosphate → 3,4-dihydroxy-2-butanone 4-phosphate + Formate + H+ in the cytosol. 3,4-Dihydroxy-2-butanone-4-phosphate synthase (EC 4.1.99.12), encoded by ribB.
- 4-(1-D-Ribitylamino)-5-aminouracil + 3,4-dihydroxy-2-butanone 4-phosphate → 6,7-Dimethyl-8-(1-D-ribityl)lumazine + 2 H2O + Phosphate in the cytosol. Riboflavin synthase (EC 2.5.1.9, 2.5.1.78), encoded by ribE.
- 2 6,7-Dimethyl-8-(1-D-ribityl)lumazine → 4-(1-D-Ribitylamino)-5-aminouracil + Riboflavin in the cytosol. Riboflavin synthase (EC 2.5.1.9), encoded by ribH.
- H+ + NADPH + Riboflavin → NADP+ + Reduced riboflavin in the cytosol. Flavin reductase (EC 1.5.1.41, 1.5.1.30), encoded by fre or (cysI and cysJ).
- H+ + NADH + Riboflavin → NAD+ + Reduced riboflavin in the cytosol. Flavin reductase (NAD) (EC 1.5.1.41, 1.5.1.36), encoded by fre.
- ATP + Riboflavin → ADP + FMN + H+ in the cytosol. Riboflavin kinase (EC 2.7.1.26), encoded by ribF.
- ATP + FMN + H+ → FAD + Diphosphate in the cytosol. FMN adenylyltransferase (EC 2.7.7.2), encoded by ribF.
- FMN + H+ + NADH → Reduced FMN + NAD+ in the cytosol. FMN reductase (EC 1.5.1.41, 1.5.1.42, 1.5.1.36, 1.5.1.39, 1.5.1.-), encoded by SbBS512_E2381 or fre.
- FMN + H+ + NADPH → Reduced FMN + NADP+ in the cytosol. FMN reductase (EC 1.5.1.38, 1.5.1.39, 1.5.1.-), encoded by fre or SbBS512_E2381 or (cysI and cysJ).
- 2,3-dihydroxybenzoylserine + H2O → 2,3-Dihydroxybenzoate + L-Serine in the cytosol. 2,3-dihydroxybenzoylserine hydrolase, no gene assigned.
- 2,3-Dihydro-2,3-dihydroxybenzoate + NAD+ ⇌ 2,3-Dihydroxybenzoate + H+ + NADH in the cytosol. 2,3-dihydro-2,3-dihydroxybenzoate dehydrogenase (EC 1.3.1.28), encoded by entA.
- 2,3-Dihydroxybenzoate + ATP + H+ → (2,3-Dihydroxybenzoyl)adenylate + Diphosphate in the cytosol. 2,3-dihydroxybenzoate adenylate synthase (EC 2.7.7.58), encoded by entE.
- 3 (2,3-Dihydroxybenzoyl)adenylate + 3 L-seryl-AMP → 6 AMP + Enterochelin + 9 H+ in the cytosol. Enterochelin synthase, encoded by entD.
- ATP + H+ + L-Serine ⇌ Diphosphate + L-seryl-AMP in the cytosol. (L-seryl)adenylate synthase, encoded by entF.
- D-Erythrose 4-phosphate + H2O + NAD+ ⇌ 4-Phospho-D-erythronate + 2 H+ + NADH in the cytosol. Erythrose 4-phosphate dehydrogenase (EC 1.2.1.72), encoded by epd or gapA.
- 4-Phospho-D-erythronate + NAD+ ⇌ H+ + NADH + 2-Oxo-3-hydroxy-4-phosphobutanoate in the cytosol. Erythronate 4-phosphate (4per) dehydrogenase (EC 1.1.1.290), encoded by pdxB.
- FAD + H+ + NADH → FADH2 + NAD+ in the cytosol. FAD reductase (EC 1.5.1.37, 1.5.1.36, 1.5.1.45), encoded by fre.
- FAD + H+ + NADPH → FADH2 + NADP+ in the cytosol. FAD reductase (EC 1.5.1.45, 1.5.1.30), encoded by cysI and cysJ.
- ATP + GDP → AMP + H+ + Guanosine 3',5'-bis(diphosphate) in the cytosol. GDP diphosphokinase (EC 2.7.6.5), encoded by relA or spoT.
- H2O + Guanosine 3',5'-bis(diphosphate) → GDP + Diphosphate in the cytosol. Guanosine-3',5'-bis(diphosphate) 3'-diphosphatase (EC 3.1.7.2), encoded by spoT.
- GTP + H2O → 2-Amino-4-hydroxy-6-(erythro-1,2,3-trihydroxypropyl)dihydropteridine triphosphate + Formate + H+ in the cytosol. GTP cyclohydrolase I (EC 3.5.4.16), encoded by folE.
- 2-Amino-4-hydroxy-6-(erythro-1,2,3-trihydroxypropyl)dihydropteridine triphosphate + H2O → Acetaldehyde + 6-carboxy-5,6,7,8-tetrahydropterin + H+ + Inorganic triphosphate in the cytosol. 6-carboxy-5,6,7,8-tetrahydropterin synthase (EC 4.1.2.50), encoded by queD.
- 6-carboxy-5,6,7,8-tetrahydropterin + H+ → 7-deaza-7-carboxyguanine + Ammonium in the cytosol. 7-deaza-7-carboxyguanine synthase (EC 4.3.99.3), no gene assigned.
- ATP + 7-deaza-7-carboxyguanine + Ammonium → ADP + H2O + H+ + Phosphate + 7-cyano-7-carbaguanine in the cytosol. 7-cyano-7-carbaguanine synthase (EC 6.3.4.20), encoded by queC.
- 3 H+ + 2 NADPH + 7-cyano-7-carbaguanine → 2 NADP+ + 7-aminomethyl-7-deazaguanine in the cytosol. 7-cyano-7-deazaguanine reductase (EC 1.7.1.13), encoded by queF.
- 2-Amino-4-hydroxy-6-(erythro-1,2,3-trihydroxypropyl)dihydropteridine triphosphate + H2O → Dihydroneopterin monophosphate + H+ + Diphosphate in the cytosol. Dihydroneopterin triphosphate pyrophosphatase (EC 3.6.1.67), encoded by mutT or nudB.
- Dihydroneopterin monophosphate + H2O → Dihydroneopterin + Phosphate in the cytosol. Dihydroneopterin monophosphate dephosphorylase (EC 3.6.1.-), no gene assigned.
- Dihydroneopterin ⇌ 6-hydroxymethyl dihydropterin + Glycolaldehyde in the cytosol. Dihydroneopterin aldolase reversible (EC 4.1.2.25), encoded by folB.
- 6-hydroxymethyl dihydropterin + ATP → 6-hydroxymethyl-dihydropterin pyrophosphate + AMP + H+ in the cytosol. 6-hydroxymethyl-dihydropterin pyrophosphokinase (EC 2.7.6.3), encoded by folK.
- Dihydroneopterin ⇌ Dihydromonapterin in the cytosol. Dihydroneopterin epimerase, encoded by folB.
- Dihydromonapterin + H+ + NADPH → NADP+ + Tetrahydromonapterin in the cytosol. Dihydromonapterin reductase, encoded by SbBS512_E1793.
- 2-Amino-4-hydroxy-6-(erythro-1,2,3-trihydroxypropyl)dihydropteridine triphosphate ⇌ Dihydromonapterin-triphosphate in the cytosol. Dihydroneopterin triphosphate 2'-epimerase (EC 5.1.99.), encoded by folX.
- GTP + 3 H2O → 2,5-Diamino-6-(ribosylamino)-4-(3H)-pyrimidinone 5'-phosphate + Formate + 2 H+ + Diphosphate in the cytosol. GTP cyclohydrolase II (25drapp) (EC 3.5.4.25), encoded by ribA.
- 2,5-Diamino-6-(ribosylamino)-4-(3H)-pyrimidinone 5'-phosphate + H2O + H+ → 5-Amino-6-(5'-phosphoribosylamino)uracil + Ammonium in the cytosol. Diaminohydroxyphosphoribosylaminopryrimidine deaminase (25drapp) (EC 3.5.4.26), encoded by ribD.
- 5-Amino-6-(5'-phosphoribosylamino)uracil + H+ + NADPH → 5-Amino-6-(5'-phosphoribitylamino)uracil + NADP+ in the cytosol. 5-amino-6-(5-phosphoribosylamino)uracil reductase (EC 1.1.1.193), encoded by ribD.
- 5-Amino-6-(5'-phosphoribitylamino)uracil + H2O → 4-(1-D-Ribitylamino)-5-aminouracil + Phosphate in the cytosol. Pyrimidine phosphatase (EC 3.1.3.104, 3.1.3.-), no gene assigned.
- ATP + GTP → AMP + Guanosine 3'-diphosphate 5'-triphosphate + H+ in the cytosol. GTP diphosphokinase (EC 2.7.6.5), encoded by relA.
- Guanosine 3'-diphosphate 5'-triphosphate + H2O → GTP + Diphosphate in the cytosol. Guanosine 3'-diphosphate 5'-triphosphate 3'-diphosphatase (EC 3.1.7.2), encoded by spoT.
- Guanosine 3'-diphosphate 5'-triphosphate + H2O → H+ + Phosphate + Guanosine 3',5'-bis(diphosphate) in the cytosol. Guanosine-5'-triphosphate,3'-diphosphate diphosphatase (EC 3.6.1.40, 3.6.1.11), encoded by gppA.
- Reduced glutathione + H2O → Cys Gly + L-Glutamate in the periplasm. Glutathione hydralase (periplasmic) (EC 3.4.19.13), encoded by ggt.
- 4-Methyl-5-(2-hydroxyethyl)-thiazole + ATP → 4-Methyl-5-(2-phosphoethyl)-thiazole + ADP + H+ in the cytosol. Hydroxyethylthiazole kinase (EC 2.7.1.50), encoded by thiM.
- 4-Amino-5-hydroxymethyl-2-methylpyrimidine + ATP → 4-Amino-2-methyl-5-phosphomethylpyrimidine + ADP + H+ in the cytosol. Hydroxymethylpyrimidine kinase (ATP) (EC 2.7.1.49), encoded by thiD or pdxK.
- Chorismate ⇌ Isochorismate in the cytosol. Isochorismate synthase (EC 5.4.4.2), encoded by menF.
- H2O + Isochorismate → 2,3-Dihydro-2,3-dihydroxybenzoate + Pyruvate in the cytosol. Isochorismatase (EC 3.3.2.1), encoded by entB.
- Chorismate → Isochorismate in the cytosol. Isochorismate synthase (EC 5.4.4.2), encoded by entC.
- S-Adenosyl-L-methionine + Malonyl CoA → S-Adenosyl-L-homocysteine + Malonyl-CoA methyl ester in the cytosol. Malonyl-CoA methyltransferase, encoded by bioC.
- H+ + Malonyl-[acyl-carrier protein] + Malonyl-CoA methyl ester → CO2 + CoA + 3-Oxo-glutaryl-[acyl-carrier protein] methyl ester in the cytosol. 3-Oxo-glutaryl-[ACP] methyl ester synthase, encoded by fabH.
- H+ + NADPH + 3-Oxo-glutaryl-[acyl-carrier protein] methyl ester → 3-Hydroxyglutaryl-[acyl-carrier protein] methyl ester + NADP+ in the cytosol. 3-Oxo-glutaryl-[ACP] methyl ester reductase, encoded by fabG.
- 3-Hydroxyglutaryl-[acyl-carrier protein] methyl ester → Enoylglutaryl-[acyl-carrier protein] methyl ester + H2O in the cytosol. 3-Oxo-glutaryl-[ACP] methyl ester dehydratase (EC 4.2.1.59), encoded by fabZ.
- Enoylglutaryl-[acyl-carrier protein] methyl ester + H+ + NADPH → Glutaryl-[acyl-carrier protein] methyl ester + NADP+ in the cytosol. Enoylglutaryl-[ACP] methyl ester reductase (EC 1.3.1.10), encoded by fabI.
- Glutaryl-[acyl-carrier protein] methyl ester + H+ + Malonyl-[acyl-carrier protein] → Acyl carrier protein + CO2 + 3-Oxo-pimeloyl-[acyl-carrier protein] methyl ester in the cytosol. 3-Oxo-pimeloyl-[ACP] methyl ester synthase, encoded by fabB.
- H+ + NADPH + 3-Oxo-pimeloyl-[acyl-carrier protein] methyl ester → 3-Hydroxypimeloyl-[acyl-carrier protein] methyl ester + NADP+ in the cytosol. 3-Oxo-pimeloyl-[ACP] methyl ester reductase, encoded by fabG.
- 3-Hydroxypimeloyl-[acyl-carrier protein] methyl ester → Enoylpimeloyl-[acyl-carrier protein] methyl ester + H2O in the cytosol. 3-Oxo-pimeloyl-[ACP] methyl ester dehydratase (EC 4.2.1.59), encoded by fabZ.
- Enoylpimeloyl-[acyl-carrier protein] methyl ester + H+ + NADPH → NADP+ + Pimeloyl-[acyl-carrier protein] methyl ester in the cytosol. Enoylpimeloyl-[ACP] methyl ester reductase (EC 1.3.1.10), encoded by fabI.
- H2O + Pimeloyl-[acyl-carrier protein] methyl ester → Methanol + Pimeloyl-[acyl-carrier protein] in the cytosol. Pimeloyl-[ACP] methyl ester esterase (EC 3.1.1.85), encoded by SbBS512_E3793.
- H2O + NAD+ → AMP + 2 H+ + NMN in the cytosol. NAD diphosphatase (EC 3.6.1.22, 3.6.1.9), encoded by nudC.
- ATP + H+ + NMN → NAD+ + Diphosphate in the cytosol. Nicotinamide-nucleotide adenylyltransferase (EC 2.7.7.18, 2.7.7.1), encoded by nadR or nadD.
- H2O + NMN → Ammonium + Nicotinate D-ribonucleotide in the cytosol. Nicotinamide-nucleotide amidase (EC 3.5.1.42), no gene assigned.
- H2O + NMN → H+ + Nicotinamide + Alpha-D-Ribose 5-phosphate in the cytosol. NMN nucleosidase (EC 3.2.2.14), no gene assigned.
- H2O + Nicotinamide → Nicotinate + Ammonium in the cytosol. Nicotinamidase (EC 3.5.1.19), encoded by pncA.
- ATP + NAD+ → ADP + H+ + NADP+ in the cytosol. NAD kinase (EC 2.7.1.23), encoded by ppnK.
- H2O + NAD+ → ADPribose + H+ + Nicotinamide in the cytosol. NAD nucleosidase (EC 3.5.1.-, 3.2.2.5, 3.2.2.6), no gene assigned.
- H2O + NADP+ → NAD+ + Phosphate in the cytosol. NADP phosphatase (EC 3.1.3.2, 3.1.3.-, 3.1.3.1), no gene assigned.
- ATP + Lipoate → Lipoyl-AMP + Diphosphate in the cytosol. Lipoate-ATP adenylate transferase (EC 6.3.1.20, 2.7.7.63), encoded by lplA.
- Lipoyl-AMP → AMP + Lipoate (protein bound) in the cytosol. Lipoyl-adenylate protein ligase, encoded by lplA.
- ATP + Deamino-NAD+ + Ammonium → AMP + H+ + NAD+ + Diphosphate in the cytosol. NAD synthase (nh3) (EC 6.3.5.1, 6.3.1.5), encoded by nadE.
- 3-Methyl-2-oxobutanoate + H2O + 5,10-Methylenetetrahydrofolate → 2-Dehydropantoate + 5,6,7,8-Tetrahydrofolate in the cytosol. 3-methyl-2-oxobutanoate hydroxymethyltransferase (EC 2.1.2.11), encoded by panB.
- 2-Dehydropantoate + H+ + NADPH → NADP+ + (R)-Pantoate in the cytosol. 2-dehydropantoate 2-reductase (EC 1.1.1.169), encoded by panE or ilvC.
- H+ + Octanoyl-ACP (n-C8:0ACP) → Acyl carrier protein + Octanoate (protein bound) in the cytosol. Lipoyl(octanoyl) transferase, encoded by lipB.
- ATP + H+ + Octanoate (n-C8:0) → AMP + Octanoate (protein bound) + Diphosphate in the cytosol. Octanoate non-lipoylated apo domain ligase, encoded by lplA.
- L-Cysteine + SufSE sulfur acceptor complex → L-Alanine + SufSE with bound sulfur in the cytosol. SUF Cysteine desulfuration, encoded by sufE and sufS.
- ATP + Thiamin → ADP + H+ + Thiamin monophosphate in the cytosol. Thiamine kinase (EC 2.7.1.89), encoded by thiK.
- S-Adenosyl-L-methionine + NADPH + L-Tyrosine → P-Cresol + 5'-Deoxyadenosine + Dehydroglycine + H+ + L-Methionine + NADP+ in the cytosol. Tyrosine lyase (EC 4.1.99.19), encoded by thiG.
- H2O + NMN → Phosphate + N Ribosylnicotinamide in the extracellular space. Nmn hydrolysis (EC 3.1.3.5, 3.1.3.-), encoded by queD.
- D-biotin d-sulfoxide + H+ + NADH → Biotin + H2O + NAD+ in the cytosol. Biotin sulfoxide reductase, encoded by bisC.
- ATP + N Ribosylnicotinamide → ADP + H+ + NMN in the cytosol. Ribosylnicotinamide kinase (EC 2.7.1.22), encoded by nadR.
- D-biotin d-sulfoxide + H+ + NADPH → Biotin + H2O + NADP+ in the cytosol. Biotin sulfoxide reductase (EC 1.-.-.-), encoded by bisC.

Subsystem: Cofactor and Prosthetic Group Biosynthesis